Organism: Bacillus pumilus (strain SAFR-032)

Sub-pathway: L-leucine from 3-methyl-2-oxobutanoate
Step 1 of 4: 2-isopropylmalate synthase, gene leuA (BPUM_0582), UniProt A8FAK7, EC 2.3.3.13
  3-methyl-2-oxobutanoate + acetyl-CoA + H2O = (2S)-2-isopropylmalate + CoA + H(+) [RHEA:21524]
  Cofactors: Mg(2+)
  Location: Cytoplasm
  Function: Catalyzes the condensation of the acetyl group of acetyl-CoA with 3-methyl-2-oxobutanoate (2-ketoisovalerate) to form 3-carboxy-3-hydroxy-4-methylpentanoate (2-isopropylmalate).
  Evidence for the pathway: by sequence model
Step 1 of 4: 2-isopropylmalate synthase, gene leuA (BPUM_2469), UniProt A8FFW5, EC 2.3.3.13
  3-methyl-2-oxobutanoate + acetyl-CoA + H2O = (2S)-2-isopropylmalate + CoA + H(+) [RHEA:21524]
  Cofactors: Mn(2+)
  Location: Cytoplasm
  Evidence for the pathway: by sequence model
Step 2 of 4: 3-isopropylmalate dehydratase large subunit, gene leuC (BPUM_2467), UniProt A8FFW3, EC 4.2.1.33
  (2R,3S)-3-isopropylmalate = (2S)-2-isopropylmalate [RHEA:32287]
  Cofactors: [4Fe-4S] cluster
  Evidence for the pathway: by sequence model
Step 2 of 4: 3-isopropylmalate dehydratase small subunit, gene leuD (BPUM_2466), UniProt A8FFW2, EC 4.2.1.33
  (2R,3S)-3-isopropylmalate = (2S)-2-isopropylmalate [RHEA:32287]
  Evidence for the pathway: by sequence model

Pathway: L-leucine biosynthesis (amino-acid biosynthesis) in Bacillus pumilus (strain SAFR-032).
